Itga3 (MGI:MGI:96602)
Organism: Mus musculus
Type: Gene Ontology causal activity model

Annotated activities:
- Itga3 acts causally upstream of or within exploration behavior [PMID 23595732]
- Itga3 acts causally upstream of or within not fusion of sperm to egg plasma membrane involved in single fertilization [PMID 12591243]
- Itga3 acts causally upstream of or within dendritic spine maintenance (occurs in hippocampal neuron) [PMID 23595732]
- Itga3 acts causally upstream of or within negative regulation of Rho protein signal transduction (occurs in hippocampal neuron) [PMID 23595732]
- Itga3 acts causally upstream of or within memory [PMID 12904471]
- Itga3 acts causally upstream of or within neuron migration (occurs in cerebral cortex; results in movement of CNS neuron (sensu Vertebrata)) [PMID 15091337]
- Itga3 acts causally upstream of or within behavior [PMID 23595732]
- Itga3 has protein binding; input Itgb1 [PMID 12904471]
- Itga3 has protein binding [PMID 17716972]
Other statements:
- Itga3 (located in basolateral plasma membrane (part of cornea epithelium; part of basal cell)) [PMID 7534781]
- Itga3 (located in basolateral plasma membrane (part of rest of otocyst epithelium; part of epithelial cell)) [PMID 11891657]
- Itga3 (located in excitatory synapse) [PMID 23595732]
- Itga3 (located in external side of plasma membrane (part of fibroblast)) [PMID 9553049]
- Itga3 (located in plasma membrane) [PMID 14566019]
- Itga3 (located in synapse) [PMID 12904471]
- Itga3 (located in synaptic membrane (part of hippocampal neuron)) [PMID 23595732]
- Itga3 (part of signaling receptor complex) [PMID 23382219]